Pathway: pyridoxal 5'-phosphate salvage
Organism: Leptospira interrogans serogroup Icterohaemorrhagiae serovar copenhageni (strain Fiocruz L1-130)

Class: Cofactor metabolism

Sub-pathway: pyridoxal 5'-phosphate from pyridoxamine 5'-phosphate
Step 1 of 1: Pyridoxine/pyridoxamine 5'-phosphate oxidase, gene pdxH (LIC_12520), UniProt Q72PF1, EC 1.4.3.5
  pyridoxamine 5'-phosphate + O2 + H2O = pyridoxal 5'-phosphate + H2O2 + NH4(+) [RHEA:15817]
  pyridoxine 5'-phosphate + O2 = pyridoxal 5'-phosphate + H2O2 [RHEA:15149]
  Cofactors: FMN
  Evidence for the pathway: by sequence model

Sub-pathway: pyridoxal 5'-phosphate from pyridoxine 5'-phosphate
Step 1 of 1: Pyridoxine/pyridoxamine 5'-phosphate oxidase, gene pdxH (LIC_12520), UniProt Q72PF1, EC 1.4.3.5
  pyridoxamine 5'-phosphate + O2 + H2O = pyridoxal 5'-phosphate + H2O2 + NH4(+) [RHEA:15817]
  pyridoxine 5'-phosphate + O2 = pyridoxal 5'-phosphate + H2O2 [RHEA:15149]
  Cofactors: FMN
  Evidence for the pathway: by sequence model
